The Membrane permeabilizing Peptide, Moricin (Moricin) Family (TC 1.C.114)

Transporter Classification Database family. Class 1: Channels/Pores; subclass 1.C: Pore-Forming Toxins (Proteins and Peptides). 5 transport systems.

1.C.114.1.1  Moricin of 66 aas and 1 TMS is processed to the active 42 aas peptide. The 3-d solution structure has been solved (1KV4).
Example: Moricin of Bombyx mori [Insects (Animals)]
Substrates: molecule
Protein: MOR1 (P82818) - Moricin-1 - Bombyx mori (Silk moth) - 1 TMS - Secreted
Structures: 1KV4

1.C.114.1.2  Moricin of 67 aas; known to increase permeability of and disrupt cytoplasmic membranes (Hara and Yamakawa 1995).
Example: Moricin of Manduca sexta [Insects (Animals)]
Substrates: molecule
Protein: Q86MA1 - Moricin - Manduca sexta (Tobacco hawkmoth) (Tobacco hornworm) - 1 TMS
Structures: 2JR8

1.C.114.1.3  Moricin-like peptide C2 of 63 aas.
Example: Moricin-like peptide C2 of Galleria mellonella [Insects]
Substrates: molecule
Protein: A5JSU8 - Moricin-like peptide C2 - Galleria mellonella (Greater wax moth) - 1 TMS

1.C.114.1.4  Moricin B3 of 65 aas
Example: Moricin B3 of Bombyx mandarina [Insects]
Substrates: molecule
Protein: G3D638 - Moricin B3 - Bombyx mandarina (Wild silk moth) - 1 TMS

1.C.114.1.5  Moricin of 67 aas
Example: Moricin of Spodoptera litura (Asian cotton leafworm) [Insects]
Substrates: molecule
Protein: Mor (Q7YZB4) - Moricin - Spodoptera litura (Asian cotton leafworm) - 1 TMS
Structures: 1X22